7-cyano-7-deazaguanine biosynthesis in Pseudomonas syringae pv. tomato (strain ATCC BAA-871 / DC3000)

Class: Purine metabolism

Member: 7-cyano-7-deazaguanine synthase, gene queC (PSPTO_3968), UniProt Q87Y44, EC 6.3.4.20
  7-carboxy-7-carbaguanine + NH4(+) + 2 ATP => 7-cyano-7-carbaguanine + 2 AMP + 2 diphosphate + 2 H(+) [RHEA:27982]
  7-carboxy-7-carbaguanine + ATP + H(+) => 7-carboxyadenylyl-7-carbaguanine + diphosphate [RHEA:85175]
  7-carboxyadenylyl-7-carbaguanine + NH4(+) => 7-amido-7-carbaguanine + AMP + 2 H(+) [RHEA:85179]
  7-amido-7-carbaguanine + ATP => 7-iminomethyladenylyl-7-carbaguanine + diphosphate [RHEA:85183]
  7-iminomethyladenylyl-7-carbaguanine => 7-cyano-7-carbaguanine + AMP + H(+) [RHEA:85187]
  Cofactors: Zn(2+)
  Evidence for the pathway: by sequence model
